Organism: Homo sapiens

Regulation collected from pathway and interaction resources:
1. HNF1A (Hepatocyte nuclear factor 1-alpha) induces transcription of [this gene product] [ExTRI, NTNU.Curated; PMID 20979532]

Intercellular roles and location: ecm, extracellular, secreted

Target: AFM
Identifier: P43652
Protein name: Afamin